Causal activity model. Organism: Saccharomyces cerevisiae S288C.

1. activity of CSF1 [mutant phenotype: PMID 35188676]
   is causally upstream of or within step 2 (phospholipid homeostasis) [mutant phenotype: PMID 35188676]
2. phospholipid homeostasis
   occurs in: membrane [PMID 35188676]
   part of: cold acclimation [PMID 35188676]

Gene products: CSF1

Model: enabled by CSF1 Scer